Possible Homo sapiens genes, matched automatically to the figure's text: TSC2, MTOR, TSC1, RHEB

Caption: Regulation of phosphoinositide 3-kinases (PI3K)/protein kinase B (Akt)/mammalian target of rapamycin (mTOR) signalling in renal cilia: (A) The PC1 CTT oversees the membrane trafficking of tuberculosis sclerosis complex 2 (TSC2), essential for homeostatic (negative) regulation of mTOR pathway. (B) Graphical representation of PI3K-AKT kinases and its link to mTOR pathway. Upon flow, the expression of tumor suppressor kinase Liver Kinase B1 (LKB1) increases which activates AMP-activated protein kinase (AMPK). AMPK negatively regulates mTORC1. Expression of downstream effectors like ribosomal protein S6 kinase B1 (pS6K) is enhanced upon mTOR activation. This leads to proliferation, cell growth, and increased protein synthesis. (Modified and redrawn using BioRender.com []).
Paper: Nephronophthisis-Pathobiology and Molecular Pathogenesis of a Rare Kidney Genetic Disease. Shabarni Gupta, et al. Genes (Basel). 2021 Nov;12(11):1762. PMC8623546, F5
Pathway figure: Nephronophthisis-Pathobiology and Molecular Pathogenesis of a Rare Kidney Genetic Disease
